# The Bacteriocin Immunity Protein (BIP) Family (TC 9.A.38)

Transporter Classification Database family. Class 9: Incompletely Characterized Transport Systems; subclass 9.A: Recognized transporters of unknown biochemical mechanism.

Bacteria utilize quorum-sensing systems to modulate environmental stress responses. The quorum-sensing system of Streptococcus mutans is mediated by the competence-stimulating peptide (CSP), whose precursor is encoded by the comC gene. A comC mutant of strain GS5 exhibited enhanced antimicrobial sensitivity to a wide variety of different agents. Since the addition of exogenous CSP does not complement this phenotype, the increased tetracycline, penicillin, and triclosan sensitivities must have resulted from repression of the putative bacteriocin immunity protein gene, bip, which is located immediately upstream of comC (Matsumoto-Nakano and Kuramitsu, 2006). Inactivation of bip or smbG (TC# 3.A.1.111.4), another bacteriocin immunity protein gene present within the smb operon in S. mutans GS5, affected sensitivity to a variety of antimicrobial agents. Furthermore, both the bip and smbG genes were upregulated in the presence of low concentrations of antibiotics and were induced during biofilm formation relative to planktonic cells. These results suggest that the antimicrobial sensitivities of a bacterium can be modulated by bacteriocin immunity proteins.

The transport reaction believed to be catalyzed by Bip is:

bacteriocins and antibiotics (in) → bacteriocin and antibiotics (out)